One subsystem of Thomas2014 - The effect of aspirin resistance on platelet metabolism (constraint-based modelling) (BioModels MODEL1401290000), a genome-scale metabolic model of an unnamed organism: 2 reactions and 4 genes.

- H2O cytosol + S-Adenosyl-L-homocysteine cytosol <-> L-Homocysteine cytosol + Adenosine cytosol in the cytosol. adenosylhomocysteinase, encoded by 191.
- L-Methionine cytosol + ATP cytosol + H2O cytosol -> Diphosphate cytosol + Phosphate cytosol + S-Adenosyl-L-methionine cytosol in the cytosol. methionine adenosyltransferase (EC 2.5.1.6), encoded by (27430 and 4144) or 4143.

Genes: 191, 27430, 4144, 4143

Subsystem: Methionine Metabolism